Hoxd1 (MGI:MGI:96201)
Organism: Mus musculus
Type: Gene Ontology causal activity model

Annotated activities:
- Hoxd1 acts causally upstream of or within neuron differentiation (results in acquisition of features of pain receptor cell) [mutant phenotype: PMID 21151121]
- Hoxd1 acts causally upstream of or within embryonic skeletal system development (results in development of C2 vertebra) [mutant phenotype: PMID 11511348]
- Hoxd1 acts causally upstream of or within sensory perception of pain [mutant phenotype: PMID 21151121]
- Hoxd1 acts causally upstream of or within embryonic skeletal system development (results in development of C1 vertebra) [mutant phenotype: PMID 11511348]
Other statements:
- Hoxd1 (located in nucleus (part of diencephalon)) [direct assay: PMID 11209945]
- Hoxd1 (located in nucleus (part of hypothalamus)) [direct assay: PMID 11209945]
- Hoxd1 (located in nucleus (part of thalamus)) [direct assay: PMID 11209945]